Ortholog: protein pelota
KEGG ortholog K06965
Symbol: PELO, DOM34, pelA

Pathways:
mRNA surveillance pathway (map03015)

Functional classification:
KEGG Orthology (KO) > Brite Hierarchies > Protein families: genetic information processing > Messenger RNA biogenesis
Messenger RNA biogenesis > Eukaryotic type > mRNA surveillance and transport factors > Transport factors > Other transport factors

Genes in model organisms:
Homo sapiens (human): PELO
Mus musculus (house mouse): Pelo
Drosophila melanogaster (fruit fly): pelo
Caenorhabditis elegans (nematode): pelo-1
Saccharomyces cerevisiae (budding yeast): DOM34
Arabidopsis thaliana (thale cress): AT3G58390, PEL1
Rattus norvegicus (rat): Pelo
Danio rerio (zebrafish): pelo
Schizosaccharomyces pombe (fission yeast): dom34
Oryza sativa japonica (Japanese rice): 9269039

Cross-references:
COG: COG1537

References:
Lee HH et al. Structural and functional insights into Dom34, a key component of no-go mRNA decay. Mol Cell 27:938-50 (2007) doi:10.1016/j.molcel.2007.07.019
